Text mining of the figure suggests these Homo sapiens genes: SLC2A2, ATP8A2, CPT1A, CPT2, CHPT1, FFAR1, HSPG2, PLCE1, PLCZ1, PLCB1, PLCB2, PLCB3, PLCB4, PLCD1, PLCD3, PLCD4, PLCG1, PLCG2, PRRT2, PRKCA, PRKCB, PRKCD, PRKCE, PRKCG, PRKCH, PRKCI, PRKCQ, PRKCZ, PRKD3, CYBB, ITPR1, ITPR3

Caption: Summary of acute versus chronic effects of fatty acids (FAs) in pancreatic β-cells. Glucose enters the β-cell through specific transporters located at the plasma membrane, GLUT2 (in rodents). After its phosphorylation by glucokinase, it undergoes various modifications by enzymes from the glycolysis, until the generation of pyruvate. This enters the mitochondria and is oxidized in the tricarboxylic acid (TCA) cycle. The electrons are transferred to the electron transport chain, resulting in the generation of reactive oxygen species (ROS), as byproducts, and ATP. (A) In acute conditions, FAs enter the cells and are converted into long-chain fatty-acyl CoA (LC-CoA), which is translocated to the mitochondria via carnitine palmitoyltransferase 1 (CPT1) to be oxidized in the β-oxidation, generating ATP and ROS. The increase of ATP/ADP leads to the closure of K+ channels sensitive to ATP (KATP) at the plasma membrane. The consequent membrane depolarization leads to the opening of L-type voltage-gated Ca2+ channels (L-VGCC). The rapid Ca2+ influx mobilizes insulin granules, which are released. Long-chain saturated or unsaturated FAs can also bind to Gαq-protein coupled receptor GPR40 at the plasma membrane. This activates the phospholipase C (PLC)/diacylglycerol (DAG) pathway, which respectively activates PKC and mobilizes Ca2+ from the endoplasmic reticulum (ER), potentiating GSIS. Activation of PKC may also activate NADPH oxidase 2 (NOX2) at the plasma to produce ROS, which are second messengers for GSIS. (B) Chronic exposure to FAs leads to depletion of ER Ca2+ and activation of ER stress, and potentiates ROS formation in all compartments (cytosol, mitochondria, and ER). Prolonged and unresolved oxidative stress, ER stress, and mitochondrial dysfunction culminate in apoptosis and dysfunction.
Paper: Lipotoxicity and β-Cell Failure in Type 2 Diabetes: Oxidative Stress Linked to NADPH Oxidase and ER Stress. Eloisa Aparecida Vilas-Boas, et al. Cells. 2021 Dec;10(12):3328. PMC8699655, F4a
Pathway figure: Lipotoxicity and Beta-Cell Failure in Type 2 Diabetes: Oxidative Stress Linked to NADPH Oxidase and ER Stress
